microRNA: hsa-miR-6877-3p
Species: Mus musculus
Database: miRTarBase
Content: experimentally tested microRNA to target interactions; genes are those of the organism named

Weak evidence from HITS-CLIP聽, PMID 24038734 (1):
- Fam120c (family with sequence similarity 120, member C)
